Organism: Nautilia profundicola (strain ATCC BAA-1463 / DSM 18972 / AmH)

Sub-pathway: L-threonine from L-aspartate
Step 4 of 5: Homoserine kinase, gene thrB (NAMH_1545), UniProt B9L6E6, EC 2.7.1.39
  L-homoserine + ATP = O-phospho-L-homoserine + ADP + H(+) [RHEA:13985]
  Location: Cytoplasm
  Function: Catalyzes the ATP-dependent phosphorylation of L-homoserine to L-homoserine phosphate.
  Evidence for the pathway: by sequence model

Pathway: L-threonine biosynthesis (amino-acid biosynthesis) in Nautilia profundicola (strain ATCC BAA-1463 / DSM 18972 / AmH).
